VAM7 (SGD:S000003180)
Organism: Saccharomyces cerevisiae S288C
Type: Gene Ontology causal activity model

Annotated activities:
- VAM7 has SNAP receptor activity [PMID 19805279]
- VAM7 acts in autophagosome-lysosome fusion [PMID 26774783]
- VAM7 acts in macroautophagy [PMID 19793921]
- VAM7 acts in vesicle fusion [PMID 11001046]
- VAM7 acts in cytoplasm to vacuole targeting by the Cvt pathway [PMID 19793921]
- VAM7 acts in vacuole fusion, non-autophagic [PMID 17400548]
- VAM7 acts in piecemeal microautophagy of the nucleus [PMID 18701704]
- VAM7 has phosphatidic acid binding [PMID 27365394]
- VAM7 has phosphatidylinositol-3-phosphate binding [PMID 27365394]
Other statements:
- VAM7 (located in fungal-type vacuole membrane) [PMID 11433291]
- VAM7 (located in phagophore assembly site) [PMID 26774783]
- VAM7 (part of SNARE complex) [PMID 9628864]